iECP_1309: Lipopolysaccharide Biosynthesis / Recycling
Organism: Escherichia coli 536
56 reactions and 43 genes.

- ATP [cytosol] + Core oligosaccharide lipid A [cytosol] + H2O [cytosol] → ADP [cytosol] + Core oligosaccharide lipid A [periplasm] + H+ [cytosol] + Phosphate [cytosol]. Core oligosaccharide lipid A transport via ABC system (periplasm), encoded by ECP_0925. MetaNetX MNXR96844.
- Core oligosaccharide lipid A + Undecaprenyl diphosphate → Core oligosaccharide lipid A diphosphate + Undecaprenyl phosphate in the periplasm. Lipid A core kinase (periplasm), encoded by ECP_2215. MetaNetX MNXR96842.
- ATP [cytosol] + Core oligosaccharide lipid A diphosphate [periplasm] + H2O [cytosol] → ADP [cytosol] + Core oligosaccharide lipid A diphosphate [extracellular space] + H+ [cytosol] + Phosphate [cytosol]. Core oligosaccharide lipid A diphosphate transport via ABC system (periplasm to extracellular), encoded by ECP_3288 and ECP_3289 and ECP_3287 and ECP_4510 and ECP_4511. MetaNetX MNXR96843.
- Undecaprenyl phosphate [periplasm] → Undecaprenyl phosphate [cytosol]. Undecaprenyl phosphate transport (cytoplasm to periplasm), no gene assigned. MetaNetX MNXR105045.
- Undecaprenyl phosphate + Uridine 5''-diphospho-{beta}-4-deoxy-4-formamido-L-arabinose → Undecaprenyl phosphate-4-amino-4-formyl-L-arabinose + UDP in the cytosol. Undecaprenyl phosphate-L-Ara4FN transferase, encoded by ECP_2297. MetaNetX MNXR105133.
- H2O + Undecaprenyl phosphate-4-amino-4-formyl-L-arabinose → Formate + Undecaprenyl phosphate-4-amino-4-deoxy-L-arabinose in the cytosol. Undecaprenyl phosphate-L-Ara4FN formylase, encoded by ECP_2299. MetaNetX MNXR105132.
- Undecaprenyl phosphate-4-amino-4-deoxy-L-arabinose [cytosol] → Undecaprenyl phosphate-4-amino-4-deoxy-L-arabinose [periplasm]. Transport (cytoplasm to periplasm), encoded by ECP_2301 and ECP_2302. MetaNetX MNXR105114.
- Core oligosaccharide lipid A + Undecaprenyl phosphate-4-amino-4-deoxy-L-arabinose → 4-Amino-4-deoxy-L-arabinose modified core oligosaccharide lipid A + Undecaprenyl phosphate in the periplasm. 4-amino-4-deoxy-L-arabinotransferase (LPS lipid A modification, periplasmic face of membrane)), encoded by ECP_2300. MetaNetX MNXR100954.
- 4-Amino-4-deoxy-L-arabinose modified core oligosaccharide lipid A [periplasm] + ATP [cytosol] + H2O [cytosol] → 4-Amino-4-deoxy-L-arabinose modified core oligosaccharide lipid A [extracellular space] + ADP [cytosol] + H+ [cytosol] + Phosphate [cytosol]. Arabinose modified core oligosaccharide lipid A transport via ABC system (periplasm to extracellular), encoded by ECP_3288 and ECP_3289 and ECP_3287 and ECP_4510 and ECP_4511. MetaNetX MNXR95378.
- ATP [cytosol] + Core oligosaccharide lipid A [periplasm] + H2O [cytosol] → ADP [cytosol] + Core oligosaccharide lipid A [extracellular space] + H+ [cytosol] + Phosphate [cytosol]. Core oligosaccharide lipid A transport via ABC system (periplasm to extracellular), encoded by ECP_3288 and ECP_3289 and ECP_3287 and ECP_4510 and ECP_4511. MetaNetX MNXR96845.
- Core oligosaccharide lipid A + H+ + Hexadecanoate (n-C16:0) → H2O + Hepta-acylated core oligosaccharide lipid A (E. coli) in the extracellular space. Core oligosaccharide lipid A:hexadecanoate transferase (n-C16:0) (extracellular membrane), encoded by ECP_0653. MetaNetX MNXR101078.
- Undecaprenyl-diphospho N-acetylglucosamine-N-acetylmannosaminuronate-N-acetamido-4,6-dideoxy-D-galactose [cytosol] → Undecaprenyl-diphospho N-acetylglucosamine-N-acetylmannosaminuronate-N-acetamido-4,6-dideoxy-D-galactose [periplasm]. Enterobacterial common antigen transferase (flippase, cytoplasm to periplasm), encoded by ECP_3983. MetaNetX MNXR97878.
- (enterobacterial common antigen)x2 undecaprenyl-diphosphate + Undecaprenyl-diphospho N-acetylglucosamine-N-acetylmannosaminuronate-N-acetamido-4,6-dideoxy-D-galactose → (enterobacterial common antigen)x3 undecaprenyl-diphosphate + H+ + Undecaprenyl diphosphate in the periplasm. Enterobacterial common antigen polymerase (periplasm), encoded by ECP_3985 and ECP_3976. MetaNetX MNXR142826.
- (enterobacterial common antigen)x3 undecaprenyl-diphosphate + Undecaprenyl-diphospho N-acetylglucosamine-N-acetylmannosaminuronate-N-acetamido-4,6-dideoxy-D-galactose → (enterobacterial common antigen)x4 undecaprenyl-diphosphate + H+ + Undecaprenyl diphosphate in the periplasm. Enterobacterial common antigen polymerase (periplasm), encoded by ECP_3985 and ECP_3976. MetaNetX MNXR142827.
- 2 Undecaprenyl-diphospho N-acetylglucosamine-N-acetylmannosaminuronate-N-acetamido-4,6-dideoxy-D-galactose → (enterobacterial common antigen)x2 undecaprenyl-diphosphate + H+ + Undecaprenyl diphosphate in the periplasm. Enterobacterial common antigen polymerase (periplasm), encoded by ECP_3985 and ECP_3976. MetaNetX MNXR97874.
- ATP [cytosol] + (enterobacterial common antigen)x4 core oligosaccharide lipid A [periplasm] + H2O [cytosol] → ADP [cytosol] + (enterobacterial common antigen)x4 core oligosaccharide lipid A [extracellular space] + H+ [cytosol] + Phosphate [cytosol]. Enterobacterial common antigen (x4) core oligosaccharide lipid A transport via ABC system (periplasm to extracellular), encoded by ECP_3288 and ECP_3289 and ECP_3287 and ECP_4510 and ECP_4511. MetaNetX MNXR97871.
- Inner core oligosaccharide lipid A (E coli) + UDPglucose → Glucosyl-inner core oligosaccharide lipid A + H+ + UDP in the cytosol. Glucosyltransferase I (LPS core synthesis), encoded by ECP_3729. MetaNetX MNXR143137.
- ATP [cytosol] + H2O [cytosol] + KDO(2)-lipid IV(A) [periplasm] → ADP [cytosol] + H+ [cytosol] + KDO(2)-lipid IV(A) [extracellular space] + Phosphate [cytosol]. KDO(2)-lipid IV A transport via ABC system (periplasm to extracellular), encoded by ECP_3288 and ECP_3289 and ECP_3287 and ECP_4510 and ECP_4511. MetaNetX MNXR100900.
- D-Arabinose 5-phosphate + H2O + Phosphoenolpyruvate → 3-Deoxy-D-manno-octulosonate 8-phosphate + Phosphate in the cytosol. 3-deoxy -D-manno-octulosonic -acid 8-phosphate synthase (EC 2.5.1.55), encoded by ECP_1263. Rhea 14054, 14053; KEGG R03254; MetaNetX MNXR141202.
- H2O + 3-Deoxy-D-manno-octulosonate 8-phosphate → 3-Deoxy-D-manno-2-octulosonate + Phosphate in the cytosol. 3-deoxy-manno-octulosonate-8-phosphatase (EC 3.1.3.45), encoded by ECP_3286. Rhea 11501, 11503; MetaNetX MNXR141191.
- CTP + 3-Deoxy-D-manno-2-octulosonate → CMP-3-deoxy-D-manno-octulosonate + Diphosphate in the cytosol. 3-deoxy-manno-octulosonate cytidylyltransferase (EC 2.7.7.38), encoded by ECP_0929. Rhea 23449, 23448; MetaNetX MNXR100932.
- CMP-3-deoxy-D-manno-octulosonate + 2,3,2'3'-Tetrakis(beta-hydroxymyristoyl)-D-glucosaminyl-1,6-beta-D-glucosamine 1,4'-bisphosphate → CMP + H+ + KDO-lipid IV(A) in the cytosol. 3-deoxy-D-manno-octulosonic acid transferase (EC 2.4.99.12), encoded by ECP_3731. Rhea 28067, 28068; KEGG R04658; MetaNetX MNXR101683.
- CMP-3-deoxy-D-manno-octulosonate + KDO-lipid IV(A) → CMP + H+ + KDO(2)-lipid IV(A) in the cytosol. 3-deoxy-D-manno-octulosonic acid transferase (EC 2.4.99.13), encoded by ECP_3731. Rhea 28063, 28062; KEGG R05074, R06285; MetaNetX MNXR101684.
- Dodecanoyl-ACP (n-C12:0ACP) + KDO(2)-lipid IV(A) → Acyl carrier protein + KDO(2)-lipid IV(A) with laurate in the cytosol. Endotoxin Synthesis (lauroyl transferase) (EC 2.3.1.241), encoded by ECP_1047. MetaNetX MNXR97899.
- (R)-3-Hydroxytetradecanoyl-[acyl-carrier protein] + UDP-N-acetyl-D-glucosamine ⇌ Acyl carrier protein + UDP-3-O-(3-hydroxytetradecanoyl)-N-acetylglucosamine in the cytosol. UDP-N-acetylglucosamine acyltransferase (EC 2.3.1.129), encoded by ECP_1086 and ECP_0189. KEGG R04567; MetaNetX MNXR105028.
- H2O + UDP-3-O-(3-hydroxytetradecanoyl)-N-acetylglucosamine → Acetate + UDP-3-O-(3-hydroxytetradecanoyl)-D-glucosamine in the cytosol. UDP-3-O-acetylglucosamine deacetylase (EC 3.5.1.108), encoded by ECP_0098. Rhea 25212, 25209; KEGG R04587; MetaNetX MNXR105110.
- (R)-3-Hydroxytetradecanoyl-[acyl-carrier protein] + UDP-3-O-(3-hydroxytetradecanoyl)-D-glucosamine → Acyl carrier protein + H+ + UDP-2,3-bis(3-hydroxytetradecanoyl)glucosamine in the cytosol. UDP-3-O-(3-hydroxymyristoyl)glucosamine acyltransferase (EC 2.3.1.191), encoded by ECP_0187. KEGG R04550; MetaNetX MNXR105007.
- 2,3-Bis(3-hydroxytetradecanoyl)-beta-D-glucosaminyl 1-phosphate + UDP-2,3-bis(3-hydroxytetradecanoyl)glucosamine → H+ + Lipid A Disaccharide + UDP in the cytosol. Lipid A disaccaride synthase (EC 2.4.1.182), encoded by ECP_0190. Rhea 22668, 22669; KEGG R04606; MetaNetX MNXR101119.
- ATP + Lipid A Disaccharide → ADP + H+ + 2,3,2'3'-Tetrakis(beta-hydroxymyristoyl)-D-glucosaminyl-1,6-beta-D-glucosamine 1,4'-bisphosphate in the cytosol. Tetraacyldisaccharide 4'kinase (EC 2.7.1.130), encoded by ECP_0926. Rhea 20702, 20701; KEGG R04657; MetaNetX MNXR104762.
- H2O + UDP-2,3-bis(3-hydroxytetradecanoyl)glucosamine → 2 H+ + 2,3-Bis(3-hydroxytetradecanoyl)-beta-D-glucosaminyl 1-phosphate + UMP in the cytosol. UDP-sugar hydrolase (EC 3.6.1.54), encoded by ECP_0585. Rhea 25216, 25215; KEGG R04549; MetaNetX MNXR105170.
- KDO(2)-lipid IV(A) with laurate + Myristoyl-ACP (n-C14:0ACP) → Acyl carrier protein + KDO(2)-lipid (A) in the cytosol. Endotoxin Synthesis (myristoyl transferase) (EC 2.3.1.243), encoded by ECP_1799. MetaNetX MNXR97901.
- ADP-L-glycero-D-manno-heptose + KDO(2)-lipid (A) → ADP + H+ + Heptosyl-kdo2-lipidA in the cytosol. Heptosyltransferase I (LPS core synthesis) (EC 2.4), encoded by ECP_3721. Rhea 28404, 28405; MetaNetX MNXR100602.
- ADP-L-glycero-D-manno-heptose + Heptosyl-kdo2-lipidA → ADP + H+ + Heptosyl-heptosyl-kdo2-lipidA in the cytosol. Heptosyltransferase II (LPS core synthesis) (EC 2), encoded by ECP_3720. Rhea 28539, 28540; MetaNetX MNXR100604.
- ATP + Heptosyl-heptosyl-kdo2-lipidA → ADP + H+ + Phospho-heptosyl-heptosyl-kdo2-lipidA in the cytosol. LPS heptose kinase I (LPS core synthesis), encoded by ECP_3728. MetaNetX MNXR138511.
- ADP-L-glycero-D-manno-heptose + Phospho-heptosyl-heptosyl-kdo2-lipidA → ADP + H+ + Heptosyl-phospho-heptosyl-heptosyl-kdo2-lipidA in the cytosol. Heptosyltransferase III (LPS core synthesis), encoded by ECP_3730. MetaNetX MNXR100606.
- ATP [cytosol] + H2O [cytosol] + KDO(2)-lipid (A) [cytosol] → ADP [cytosol] + H+ [cytosol] + KDO(2)-lipid (A) [periplasm] + Phosphate [cytosol]. Lipid A transport via ABC system (periplasm), encoded by ECP_0925. Rhea 35251, 35254; MetaNetX MNXR101082.
- ATP [cytosol] + H2O [cytosol] + KDO(2)-lipid (A) [periplasm] → ADP [cytosol] + H+ [cytosol] + KDO(2)-lipid (A) [extracellular space] + Phosphate [cytosol]. Lipid A transport via ABC system (periplasm to extracellular), encoded by ECP_3288 and ECP_3289 and ECP_3287 and ECP_4510 and ECP_4511. MetaNetX MNXR101083.
- H+ + Hexadecanoate (n-C16:0) + KDO(2)-lipid (A) → H2O + Hepta-acylated KDO(2)-lipid (A) in the extracellular space. Lipid A:hexadecanoate transferase (n-C16:0) (extracellular membrane), encoded by ECP_0653. MetaNetX MNXR101079.
- KDO(2)-lipid (A) + Phosphatidylethanolamine (dihexadec-9enoyl, n-C16:1) → 1,2-Diacyl-sn-glycerol (dihexadec-9-enoyl, n-C16:1) + Phosphoethanolamine KDO(2)-lipid (A) in the periplasm. Phosphoethanolamine transferase (c-C16:1), encoded by ECP_3648. MetaNetX MNXR102499.
- ATP [cytosol] + Phosphoethanolamine KDO(2)-lipid (A) [periplasm] + H2O [cytosol] → ADP [cytosol] + Phosphoethanolamine KDO(2)-lipid (A) [extracellular space] + H+ [cytosol] + Phosphate [cytosol]. Phosphoethanolamine lipid A transport via ABC system (periplasm to extracellular), encoded by ECP_3288 and ECP_3289 and ECP_3287 and ECP_4510 and ECP_4511. MetaNetX MNXR97922.
- KDO(2)-lipid (A) + Phosphatidylethanolamine (dioctadec-11-enoyl, n-C18:1) → 1,2-Diacyl-sn-glycerol (dioctadec-11-enoyl, n-C18:1) + Phosphoethanolamine KDO(2)-lipid (A) in the periplasm. Phosphoethanolamine transferase (c-C16:1), encoded by ECP_3648. MetaNetX MNXR102500.
- Cis-hexadec-9-enoyl-[acyl-carrier protein] (n-C16:1) + KDO(2)-lipid IV(A) → Acyl carrier protein + KDO(2)-lipid IV(A) with palmitoleoyl in the cytosol. Endotoxin Synthesis (palmitoleoyl ACP), encoded by ECP_2404. MetaNetX MNXR97903.
- KDO(2)-lipid IV(A) with palmitoleoyl + Myristoyl-ACP (n-C14:0ACP) → Acyl carrier protein + Cold adapted KDO(2)-lipid (A) in the cytosol. Endotoxin Synthesis (myristoyl transferase), encoded by ECP_1799. MetaNetX MNXR97904.
- ATP [cytosol] + H2O [cytosol] + Cold adapted KDO(2)-lipid (A) [cytosol] → ADP [cytosol] + H+ [cytosol] + Cold adapted KDO(2)-lipid (A) [periplasm] + Phosphate [cytosol]. Lipid (cold) A transport via ABC system (periplasm), encoded by ECP_0925. MetaNetX MNXR101077.
- ATP [cytosol] + H2O [cytosol] + Cold adapted KDO(2)-lipid (A) [periplasm] → ADP [cytosol] + H+ [cytosol] + Cold adapted KDO(2)-lipid (A) [extracellular space] + Phosphate [cytosol]. Cold lipid A transport via ABC system (periplasm to extracellular), encoded by ECP_3288 and ECP_3289 and ECP_3287 and ECP_4510 and ECP_4511. MetaNetX MNXR96766.
- ATP [cytosol] + H2O [cytosol] + (O16 antigen)x4 core oligosaccharide lipid A [periplasm] → ADP [cytosol] + H+ [cytosol] + (O16 antigen)x4 core oligosaccharide lipid A [extracellular space] + Phosphate [cytosol]. O16 antigen (x4) core oligosaccharide lipid A transport via ABC system (periplasm to extracellular), encoded by ECP_3288 and ECP_3289 and ECP_3287 and ECP_4510 and ECP_4511. MetaNetX MNXR102075.
- Acetyl-CoA + Rhamanosyl-N-acetylglucosamyl-undecaprenyl diphosphate → O-acetyl-rhamanosyl-N-acetylglucosamyl-undecaprenyl diphosphate + CoA in the cytosol. Rhamanosyl-N-acetylglucosamyl-undecaprenyl diphosphate O-acetyltransferase (LPS O16 antigen biosynthesis), encoded by wbbJ. MetaNetX MNXR102081.
- Galactofuranosyl-glucosyl-O-acetyl-rhamanosyl-N-acetylglucosamyl-undecaprenyl diphosphate + UDPglucose → H+ + O16 antigen undecaprenyl diphosphate + UDP in the cytosol. Glucosyltransferase II (LPS O16 antigen biosynthesis), no gene assigned. MetaNetX MNXR143259.
- Sedoheptulose 7-phosphate → D-Glycero-D-manno-heptose 7-phosphate in the cytosol. Sedoheptulose 7-phosphate isomerase (EC 5.3.1.28), encoded by ECP_0252. KEGG R05645, R09768; MetaNetX MNXR139387.
- ATP + D-Glycero-D-manno-heptose 7-phosphate → ADP + D-Glycero-D-manno-heptose 1,7-bisphosphate + H+ in the cytosol. D-glycero-D-manno-heptose 7-phosphate kinase, encoded by ECP_3141. MetaNetX MNXR143147.
- D-Glycero-D-manno-heptose 1,7-bisphosphate + H2O → D-Glycero-D-manno-heptose 1-phosphate + Phosphate in the cytosol. D-glycero-D-manno-heptose 1,7-bisphosphate phosphatase, encoded by ECP_0210. MetaNetX MNXR100380.
- ATP + D-Glycero-D-manno-heptose 1-phosphate + H+ → ADP-D-glycero-D-manno-heptose + Diphosphate in the cytosol. D-glycero-D-manno-hepose 1-phosphate adenyltransferase (EC 2.7.7.70), encoded by ECP_3141. Rhea 27468, 27466; KEGG R05644; MetaNetX MNXR100378.
- ADP-D-glycero-D-manno-heptose → ADP-L-glycero-D-manno-heptose in the cytosol. ADP-D-glycero-D-manno-heptose epimerase (EC 5.1.3.20), encoded by ECP_3719. Rhea 17579, 17578; KEGG R05176; MetaNetX MNXR95551.
- NAD+ + UDP-D-glucuronate → CO2 + NADH + UDP-4-keto-pyranose in the cytosol. UDP-glucuronate C-4'' decarboxylase (EC 1.1.1.305), encoded by ECP_2298. Rhea 24703, 24705; KEGG R07658; MetaNetX MNXR105064.
- L-Glutamate + UDP-4-keto-pyranose ⇌ 2-Oxoglutarate + Uridine 5''-diphospho-{beta}-4-deoxy-4-amino-L-arabinose in the cytosol. UDP-4''-ketopentose:UDP-4-amino-4-deoxy-L-arabinose aminotransferase (EC 2.6.1.87), encoded by ECP_2296. Rhea 24712, 24710; KEGG R07659; MetaNetX MNXR105074.
- 10-Formyltetrahydrofolate + Uridine 5''-diphospho-{beta}-4-deoxy-4-amino-L-arabinose → H+ + 5,6,7,8-Tetrahydrofolate + Uridine 5''-diphospho-{beta}-4-deoxy-4-formamido-L-arabinose in the cytosol. UDP-L-Ara4N formyltransferase (EC 2.1.2.13), encoded by ECP_2298. Rhea 24708, 24706; KEGG R07660; MetaNetX MNXR105113.